Automatic matches of the figure's words to Homo sapiens gene names (unchecked): SCG3, FBLN7, EGF, CD276, TMIE, NPTXR, SLC6A20, KCTD7, SLC16A10, SBNO2, BSDC1, HRK, CHST11, ARPP19, KRTAP10-3, GIP, BTRC, ST3GAL2, SLC25A21, ABCB9, YOD1, POLE2, RRM2, ZPR1, MYC, ARL4A, TPX2, ASB1, ZNF786, HTT, IFNG, CNN2, BCL2

Caption: Spleen regulatory networks. Gene networks altered by TBI in the spleen are depicted in this figure. On the left C vs T is the gene expression in these networks when comparing the control and TBI gene expression showing activation of inflammatory pathways TGFB1, IL19, and IL37. BCL2 is activated, likely in response to the impact of the brain injury as a compensatory process in the spleen. NUPR1 is a transcriptional cofactor involved in apoptosis and is reciprocally inhibited by TBI. In the right panel C vs TE, it is shown that exosome treatment returns NUPR1 expression back towards control levels. Also of interest is a predicted regulation of these networks by beta-estradiol activation following TBI, which is inhibited following exosome treatment. A number of genes related to this pathway are the inflammatory changes and also mir-322 which is responsive to hypoxia and oxidative stress []. Beta-estradiol is known to play a role in splenic response to injury by modulating macrophage and dendritic cell function
Paper: Long noncoding RNA MALAT1 in exosomes drives regenerative function and modulates inflammation-linked networks following traumatic brain injury. Niketa A. Patel, et al. J Neuroinflammation. 2018;15:204. PMC6044101, Fig. 6
Pathway figure: Spleen regulatory networks
